Organism: Homo sapiens
Source: Phospho.ELM

Substrates and sites (1):
- CREB1 (cAMP responsive element binding protein 1): S133 KRREILSRRPSYRKILNDLSS; PMID 11698596

Kinase or kinase group: RSK-3
